5,6,7,8-tetrahydrobiopterin (Homo sapiens): relations recorded in Recon X
These relations were computed from reaction records, so a cited paper may support only one of the underlying steps.

5,6,7,8-tetrahydrobiopterin is produced from 5-hydroxy-L-tryptophan; 5-methyltetrahydrofolic acid [PMID 3735413]; 6,7-dihydrobiopterin [PMID 3033643, 3298976, 3735413, 4074362, 7317032, 8262916 and 1 more]; 6-lactoyl-5,6,7,8-tetrahydropterin [PMID 1883349]; L-tyrosine [PMID 3298976, 4074362]; dyspropterin [PMID 1883349, 10727395, 14729142].
5,6,7,8-tetrahydrobiopterin is used to produce 4a-hydroxytetrahydrobiopterin [PMID 2575455, 8101641, 8889590, 9450897, 9642259, 9920892 and 5 more]; 5-hydroxy-L-tryptophan [PMID 10727395, 12379098]; 6,7-dihydrobiopterin [PMID 3298976, 4074362, 7317032]; L-dopa [PMID 9920892, 10727395]; L-tyrosine [PMID 3298976, 4074362, 9450897, 10727395].
5,6,7,8-tetrahydrobiopterin reacts with L-phenylalanine [PMID 3298976, 4074362, 9450897, 10727395]; L-tryptophan [PMID 10727395, 12379098]; L-tyrosine [PMID 9920892, 10727395].